Organisms with evidence: Oryza sativa
Source: MetaCyc

Reaction steps:
1. ent-cassa-12,15-diene + a reduced [NADPH-hemoprotein reductase] + oxygen => ent-cassa-12,15-dien-2β-ol + an oxidized [NADPH-hemoprotein reductase] + H2O
   enzyme: ent-cassadiene hydroxylase [Oryza sativa], encoded by CYP71Z7 (Os02g0570700)
2. ent-cassa-12,15-dien-2β-ol + a reduced [NADPH-hemoprotein reductase] + oxygen => ent-cassa-12,15-dien-2β,3β-diol + an oxidized [NADPH-hemoprotein reductase] + H2O
   enzyme: ent-cassadiene hydroxylase [Oryza sativa], encoded by CYP71Z7 (Os02g0570700)
3. ent-cassa-12,15-dien-2β,3β-diol + a reduced [NADPH-hemoprotein reductase] + oxygen => ent-3β-hydroxycassa-12,15-dien-2-one + an oxidized [NADPH-hemoprotein reductase] + 2 H2O
   enzyme: ent-cassadiene hydroxylase [Oryza sativa], encoded by CYP71Z7 (Os02g0570700)
4. ent-cassa-12,15-dien-2β-ol + a reduced [NADPH-hemoprotein reductase] + oxygen => ent-cassa-12,15-dien-2-one + an oxidized [NADPH-hemoprotein reductase] + 2 H2O
   enzyme: ent-cassadiene hydroxylase [Oryza sativa], encoded by CYP71Z7 (Os02g0570700)
   follows step 1
5. ent-cassa-12,15-dien-2-one + a reduced [NADPH-hemoprotein reductase] + oxygen => ent-3β-hydroxycassa-12,15-dien-2-one + an oxidized [NADPH-hemoprotein reductase] + H2O
   enzyme: ent-cassadiene hydroxylase [Oryza sativa], encoded by CYP71Z7 (Os02g0570700)
6. ent-3β-hydroxycassa-12,15-dien-2-one + oxygen + a reduced [NADPH-hemoprotein reductase] => ent-cassa-12,15-diene-2β,3β-diol-11-one + H2O + an oxidized [NADPH-hemoprotein reductase] (EC 1.14.14.-)
   no enzyme is linked to this step in the database
   follows step 3
7. ent-cassa-12,15-diene + a reduced [NADPH-hemoprotein reductase] + oxygen => ent-cassa-12,15-dien-3β-ol + an oxidized [NADPH-hemoprotein reductase] + H2O (EC 1.14.14.-)
   enzyme: ent-cassadiene 3-hydroxylase, gene not recorded (protein diterpene olefin hydroxylase); activated by (-)-methyl jasmonate
   enzyme: ent-cassa-12,15-diene hydroxylase [Oryza sativa], encoded by CYP701A8
8. ent-cassa-12,15-dien-3β-ol + 2 oxygen + 2 reduced [NADPH-hemoprotein reductase] => ent-3β-hydroxy-cassa-12,15-diene-11-one + 3 H2O + 2 oxidized [NADPH-hemoprotein reductase] (EC 1.14.14.-)
   no enzyme is linked to this step in the database
9. ent-cassa-12,15-diene + oxygen + a reduced [NADPH-hemoprotein reductase] => ent-11β-hydroxy-ent-cassa-12,15-diene + H2O + an oxidized [NADPH-hemoprotein reductase] (EC 1.14.14.112)
   enzyme: ent-cassadiene 11α-hydroxylase [Oryza sativa], encoded by CYP76M8 (Os02g0569400), CYP76M7 (Os06g0599200); activated by (-)-methyl jasmonate
10. ent-11β-hydroxy-ent-cassa-12,15-diene => ent-3β-hydroxy-cassa-12,15-diene-11-one
   no enzyme is linked to this step in the database
11. ent-3β-hydroxy-cassa-12,15-diene-11-one + a reduced [NADPH-hemoprotein reductase] + oxygen => ent-cassa-12,15-diene-2β,3β-diol-11-one + an oxidized [NADPH-hemoprotein reductase] + H2O (EC 1.14.14.-)
   enzyme: 3β-hydroxy-12,15-cassadiene-11-one 2-hydroxylase [Oryza sativa], encoded by CYP71Z7 (Os02g0570700)
   follows step 8

Genes (4): CYP71Z7, CYP701A8, CYP76M8, CYP76M7

The pathway described above is: phytocassanes biosynthesis, shared reactions

Identifier: PWY-7484
Pathway class: Diterpenoid Biosynthesis; Terpenoid Phytoalexin Biosynthesis
Linked pathways: ent-3β-hydroxy-cassa-12,15-diene-11-one -> phytocassanes C,E; ent-cassa-12,15-diene-2β,3β-diol-11-one -> phytocassanes A,B,D; ent-cassa-12,15-diene -> diterpene phytoalexins precursors biosynthesis
Expected taxonomic range: Magnoliopsida
Expected taxonomic range: Magnoliopsida
